MNXR191118: TR_met486_c_m

Reaction: L-galactono-1,4-lactone [side 1] = L-galactono-1,4-lactone [side 2]
Mass and charge balanced. Transport between compartments.
Compounds:
- L-galactono-1,4-lactone (MNXM1105119; chebi:17464), C6H10O6, charge 0, SMILES O=C1O[C@H]([C@@H](O)CO)[C@@H](O)[C@@H]1O

The same reaction in each source database:
- ModelSEED rxn31818 (TR_met486_c_m): L-Galactono-1,4-lactone [inside] = L-Galactono-1,4-lactone [outside]
